Flumazenil
Homo sapiens, Comparative Toxicogenomics Database, MeSH D005442

Interactions in context:
- Flumazenil binds to and results in increased activity of [GABRA6 protein binds to GABRB3 protein binds to GABRG2 protein] (PMID 8632757)
- Flumazenil binds to [GABRA6 protein binds to GABRB3 protein binds to GABRG2 protein] (PMID 8632757)
- Flumazenil promotes the reaction [gamma-Aminobutyric Acid binds to and results in increased activity of [GABRA6 protein binds to GABRB3 protein binds to GABRG2 protein]] (PMID 8632757)
- Flumazenil inhibits the reaction [SLC22A2 protein results in increased uptake of 4-(4-dimethylaminostyryl)-1-methylpyridinium] (PMID 21599003)
